Pathway figure: Schematic diagram summarizing the possible involvement of the GnIH system in endocrine axes and peripheral regulation
Paper: Metabolic Regulation by the Hypothalamic Neuropeptide, Gonadotropin-Inhibitory Hormone at Both the Central and Peripheral Levels. You Lee Son, et al. Cells. 2025 Feb;14(4). PMC11853802, F2
Possible Homo sapiens genes, matched automatically to the figure's text: CRH, POMC, NPY, TRH, GC, TH

Caption: A schematic diagram summarizing the possible involvement of the GnIH system in endocrine axes and peripheral regulation. In the HPG axis (gray), GnIH neuronal fibers project to kisspeptin neurons and GnRH neurons in the hypothalamus, as well as to gonadotropes in the pituitary. The Gαi-coupled GnIH-Rs specifically inhibit the AC/cAMP/PKA signaling pathway, as demonstrated by in vitro GnRH neuron and gonadotrope models. In interactions with the HPA axis (yellow), stress-induced GC (high GC) can directly activate GnIH neurons via GR, leading to reproductive dysfunction. In interactions with the HPT axis (green), hypothalamic GnIH expression is increased by hypothyroidism (low TH), resulting in delayed puberty, whereas it is decreased by hyperthyroidism (high TH). In metabolic regulation by the GnIH system, GnIH has an orexinergic effect to increase food intake, possibly through regulating the activity of POMC and NPY neurons in the hypothalamus, as GnIH neuronal fibers make direct contact with these neurons. The GnIH system is also found in various peripheral tissues, such as adipose tissue, pancreas, GI tract, liver, and skeletal muscle, suggesting its involvement in the control of metabolic processes beyond reproduction. CRH, corticotropin-releasing hormone; CRH-R, corticotropin-releasing hormone receptor; GC, glucocorticoid; GR, glucocorticoid receptor; TH, thyroid hormone; POMC, proopiomelanocortin; NPY, neuropeptide Y
